Pathway figure: Hypothalamic-pituitary-adrenal axis modulation of GABAergic neuroactive steroids influences ethanol sensitivity and drinking behavior
Paper: Hypothalamic-pituitary-adrenal axis modulation of GABAergic neuroactive steroids influences ethanol sensitivity and drinking behavior. A. Leslie Morrow, et al. Dialogues Clin Neurosci. 2006 Dec;8(4):463-477. PMC3181829, F1
Text mining of the figure suggests these Homo sapiens genes: ARSH, CYP11A1, CYP17A1, DHRS9, DPYD, DPYS, CHST3, CYP21A2, CYP19A1, CYP11B1, CYP11B2

Caption: . Biosynthetic pathway for neuroactive steroids. DHEA, dehydroepiandrosterone; DOC, deoxycorticosterone.
